Reaction: CMP + a ganglioside GD1c = CMP-N-acetyl-beta-neuraminate + a ganglioside GM1b
Not balanced or not checked.
Compounds:
- CMP (MNXM1103302; chebi:60377), C9H12N3O8P, charge -2, SMILES NC1=NC(=O)N([C@@H]2O[C@H](COP(=O)([O-])[O-])[C@@H](O)[C@H]2O)C=C1
- a ganglioside GD1c (MNXM738009; metacycM:Ganglioside-GD1c), C67H111N4O39*, charge -2, SMILES [*]C(=O)N[C@@H](CO[C@@H]1O[C@H](CO)[C@@H](O[C@@H]2O[C@H](CO)[C@H](O[C@@H]3O[C@H](CO)[C@H](O)[C@H](O[C@@H]4O[C@H](CO)[C@H](O)[C@H](O[C@]5(C(=O)[O-])C[C@H](O)[C@@H](NC(C)=O)C([C@H](O)[C@@H](CO)O[C@]6(C(=O)[O-])C[C@H](O)[C@@H](NC(C)=O)C([C@H](O)[C@H](O)CO)O6)O5)[C@H]4O)[C@H]3NC(C)=O)[C@H](O)[C@H]2O)[C@H](O)[C@H]1O)[C@H](O)/C=C/CCCCCCCCCCCCC
- CMP-N-acetyl-beta-neuraminate (MNXM1103953; chebi:57812), C20H29N4O16P, charge -2, SMILES CC(=O)N[C@H]1[C@H]([C@H](O)[C@H](O)CO)O[C@](OP(=O)([O-])OC[C@H]2O[C@@H](N3C=CC(N)=NC3=O)[C@H](O)[C@@H]2O)(C(=O)[O-])C[C@@H]1O
- a ganglioside GM1b (MNXM164457; metacycM:Ganglioside-GM1b), C56H95N3O31*, charge -1, SMILES [*]C(=O)N[C@@H](CO[C@@H]1O[C@H](CO)[C@@H](O[C@@H]2O[C@H](CO)[C@H](O[C@@H]3O[C@H](CO)[C@H](O)[C@H](O[C@@H]4O[C@H](CO)[C@H](O)[C@H](O[C@]5(C(=O)[O-])C[C@H](O)[C@@H](NC(C)=O)C([C@H](O)[C@H](O)CO)O5)[C@H]4O)[C@H]3NC(C)=O)[C@H](O)[C@H]2O)[C@H](O)[C@H]1O)[C@H](O)/C=C/CCCCCCCCCCCCC

The same reaction in each source database:
- MetaCyc: CMP-N-acetyl-beta-neuraminate + a ganglioside GM1b => a ganglioside GD1c + CMP + H+
- ModelSEED: CMP-N-acetylneuraminate + Ganglioside-GM1b = CMP + H+ + Ganglioside-GD1c

Names: alpha-N-acetylneuraminate alpha-2,8-sialyltransferase
EC numbers: 2.4.3.8 (alpha-N-acetylneuraminate alpha-2,8-sialyltransferase)
Source identifiers: MetaCyc RXN-18286, ModelSEED rxn46293
MetaNetX MNXR121568
